Left side:
- an N-acyl-(4R)-4-hydroxysphinganine-1-phosphoinositol [inositol phosphophytoceramide (t18:0)(1−)]: CHEBI:64940; formula C25H48NO12PR, charge -1; SMILES *C(=O)N[C@@H](COP(=O)([O-])O[C@@H]1[C@H](O)[C@H](O)[C@@H](O)[C@H](O)[C@H]1O)[C@H](O)[C@H](O)CCCCCCCCCCCCCC
- H2O [water]: CHEBI:15377; formula H2O, charge 0; SMILES O
Right side:
- 1D-myo-inositol 1-phosphate [1D-myo-inositol 1-phosphate(2−)]: CHEBI:58433; formula C6H11O9P, charge -2; SMILES O=P([O-])([O-])O[C@@H]1[C@H](O)[C@H](O)[C@@H](O)[C@H](O)[C@H]1O
- an N-acyl-(4R)-4-hydroxysphinganine [N-acylphytosphingosine]: CHEBI:31998; formula C19H38NO4R, charge 0; SMILES *C(=O)N[C@@H](CO)[C@H](O)[C@H](O)CCCCCCCCCCCCCC
- H(+) [hydron]: CHEBI:15378; formula H, charge 1; SMILES [H+]
Reaction SMILES (left to right): *C(=O)N[C@@H](COP(=O)([O-])O[C@@H]1[C@H](O)[C@H](O)[C@@H](O)[C@H](O)[C@H]1O)[C@H](O)[C@H](O)CCCCCCCCCCCCCC.[H]O[H]>>O=P([O-])([O-])O[C@@H]1[C@H](O)[C@H](O)[C@@H](O)[C@H](O)[C@H]1O.*C(=O)N[C@@H](CO)[C@H](O)[C@H](O)CCCCCCCCCCCCCC.[H+]
Status: approved, chemically balanced.

Enzymes curated in Swiss-Prot (1 proteins, 1 organisms):
- Saccharomyces cerevisiae (strain ATCC 204508 / S288c) (Baker's yeast): ISC1, Inositol phosphosphingolipids phospholipase C (P40015; physiological direction left-to-right; experimental; PMID:11006294)

Literature: PMID:11006294

These participants make up RHEA:55688: an N-acyl-(4R)-4-hydroxysphinganine-1-phosphoinositol + H2O = 1D-myo-inositol 1-phosphate + an N-acyl-(4R)-4-hydroxysphinganine + H(+)
Gene Ontology function: GO:0052712 inositol phosphosphingolipid phospholipase activity
